Organism: Caenorhabditis elegans

Components:
1. sdc-2 (Sex determination and dosage compensation protein sdc-2, UniProt G5EBL3)
2. sdc-1 (Zinc finger protein sdc-1, UniProt P24349)
3. sdc-3 (Zinc finger protein sdc-3, UniProt P34706)

Evidence: biological system reconstruction evidence based on inference from background scientific knowledge used in manual assertion (ECO:0005547)
References: PMID 11937488

Complex: SDC complex
Complex Portal accession: CPX-3888
Also called: Sex determination and dosage compensation complex; sdc-1-sdc-2-sdc-3 complex

Sex-determination complex involved in hermaphrodite sexual development by modulating chromosome and sex-specific gene expression. sdc-2, within the complex, recruits the Condensin I-like dosage compensation complex (CPX-1273) to hermaphrodite X-chromosomes to repress the transcription of male sex-determining genes, such as the male sex-determination gene her-1 (P34704), and promote hermaphrodite differentiation. Association with diverse DNA targets results in different degrees of repression.

Gene Ontology: DNA binding (GO:0003677); dosage compensation by hypoactivation of X chromosome (GO:0042464); negative regulation of gene expression (GO:0010629); sex determination (GO:0007530); X chromosome (GO:0000805)